MNXR103838: RE3232

Reaction: (13Z)-docosenoyl-CoA (MNXM1103851) + NADP(+) (MNXM5) = (2E,13Z)-docosadienoyl-CoA (MNXM145968) + H(+) (MNXM1) + NADPH (MNXM738702)
Mass and charge balanced.
EC numbers: 1.3.1.93 (very-long-chain enoyl-CoA reductase)

The same reaction in each source database:
- BiGG RE3232C (RE3232): Nicotinamide adenine dinucleotide phosphate + Cis-13-docosenoyl-CoA = H+ + Nicotinamide adenine dinucleotide phosphate - reduced + Trans,cis-2,13-docosadienoyl-CoA
- BiGG RE3232R (RE3232): Nicotinamide adenine dinucleotide phosphate + Cis-13-docosenoyl-CoA = H+ + Nicotinamide adenine dinucleotide phosphate - reduced + Trans,cis-2,13-docosadienoyl-CoA
- MetaCyc RXN-20382: (13Z)-docosenoyl-CoA + NADP+ <= (2E,13Z)-docos-2,13-dienoyl-CoA + NADPH + H+
- Rhea 39263: (2E,13Z)-docosadienoyl-CoA + NADPH + H(+) = (13Z)-docosenoyl-CoA + NADP(+)
- VMH RE3232C: h + Nicotinamide adenine dinucleotide phosphate - reduced + trans,cis-2,13-docosadienoyl-CoA => Nicotinamide adenine dinucleotide phosphate + cis-13-docosenoyl-CoA
- VMH RE3232R: h + Nicotinamide adenine dinucleotide phosphate - reduced + trans,cis-2,13-docosadienoyl-CoA => Nicotinamide adenine dinucleotide phosphate + cis-13-docosenoyl-CoA
